cyp2k22 (ZFIN:ZDB-GENE-040426-822)
Organism: Danio rerio
Type: Gene Ontology causal activity model

Annotated activities:
- cyp2k22 acts causally upstream of or within response to progesterone [PMID 26308493]
- cyp2k22 acts causally upstream of or within response to cortisol [PMID 26308493]
- cyp2k22 acts causally upstream of or within response to hormone [PMID 26308493]
- cyp2k22 acts causally upstream of or within response to testosterone [PMID 26308493]